Organism: Rhizobium meliloti (strain 1021) (Ensifer meliloti) (Sinorhizobium meliloti)

Sub-pathway: menaquinol from 1,4-dihydroxy-2-naphthoate
Step 2 of 2: Ubiquinone/menaquinone biosynthesis C-methyltransferase UbiE, gene ubiE (R00364), UniProt Q92SK7, EC 2.1.1.163, 2.1.1.201
  a 2-demethylmenaquinol + S-adenosyl-L-methionine = a menaquinol + S-adenosyl-L-homocysteine + H(+) [RHEA:42640]
  a 2-methoxy-6-(all-trans-polyprenyl)benzene-1,4-diol + S-adenosyl-L-methionine = a 5-methoxy-2-methyl-3-(all-trans-polyprenyl)benzene-1,4-diol + S-adenosyl-L-homocysteine + H(+) [RHEA:28286]
  Function: Methyltransferase required for the conversion of demethylmenaquinol (DMKH2) to menaquinol (MKH2) and the conversion of 2-polyprenyl-6-methoxy-1,4-benzoquinol (DDMQH2) to 2-polyprenyl-3-methyl-6-methoxy-1,4-benzoquinol (DMQH2).
  Evidence for the pathway: by sequence model

Pathway: menaquinone biosynthesis (quinol/quinone metabolism) in Rhizobium meliloti (strain 1021) (Ensifer meliloti) (Sinorhizobium meliloti).
